# HIV1 protease
KEGG compound C19849

## Properties
* Sequence: PQITLWQRPL VTIRIGGQLK EALLDTGADD TVLEEMNLPG KWKPKMIGGI GGFIKVRQYD QIPVEICGHK AIGTVLVGPT PVNIIGRNLL TQIGCTLNF
* Organism: Human immunodeficiency virus 1 (HIV) [VGNM:NC_001802] [UP:POL_HV1A2]

## Cross-references
* PubChem:
